Reaction: NADH (MNXM10) + (S)-2-aminopropanal (MNXM12043) + H(+) (MNXM1) = L-alaninol (MNXM8817) + NAD(+) (MNXM8)
Mass and charge balanced.

The same reaction in each source database:
- ModelSEED: NAD + L-2-aminopropan-1-ol = NADH + H+ + L-2-aminopropionaldehyde

Names: RXN-8943.c.metaexp.NAD_NADH

Source identifiers: ModelSEED rxn37381
MetaNetX MNXR182312
